MNXR155433: Metabolism (Formation/Degradation) of CysGlnMet

Reaction: L-glutamine + L-cysteine + L-methionine = Cystyl-Glutaminyl-Methionine + 2 H2O
Mass and charge balanced.
Compounds:
- L-glutamine (MNXM37; chebi:58359), C5H10N2O3, charge 0, SMILES NC(=O)CC[C@H]([NH3+])C(=O)[O-]
- L-cysteine (MNXM738068; chebi:35235), C3H7NO2S, charge 0, SMILES [NH3+][C@@H](CS)C(=O)[O-]
- L-methionine (MNXM738804; chebi:57844), C5H11NO2S, charge 0, SMILES CSCC[C@H]([NH3+])C(=O)[O-]
- Cystyl-Glutaminyl-Methionine (MNXM744678; biggM:cysglnmet), C13H24N4O5S2, charge 0, SMILES CSCC[C@@H](NC(=O)[C@H](CCC(N)=O)NC(=O)[C@H](N)CS)C(=O)O
- H2O (WATER; mnx:WATER), H2O, charge 0, SMILES [H]O[H]

The same reaction in each source database:
- BiGG CYSGLNMETr (Metabolism (Formation/Degradation) of CysGlnMet): L-Cysteine + L-Glutamine + L-Methionine = 2 H2O H2O + Cystyl-Glutaminyl-Methionine
- VMH CYSGLNMETr: 2 Water + Cystyl-Glutaminyl-Methionine => L-cysteine + L-glutamine + L-methionine
